Th17 cell based vaccines in mucosal immunity
Th17 cell based vaccines in mucosal immunity. Pawan Kumar, et al. Curr Opin Immunol. ;25(3):373-380. PMC3721632, F1

Vaccination can induce both T cells dependent and independent immune responses. A) T cells independent antibody response generated by strong B cells receptor (BCR) signal by antigens and activation of both Toll-like receptor (TLR) and proinflammatory cytokine response. B) Dendritic cells derived IL-23 and IL-1β induce robust Th17 responses. IL-17 and IL-22 produced by Th17 cells activate epithelial cells mediated immune responses. Th17 targeted cytokines and chemokines (G-CSF and CXCL1) released from epithelial cells regulate neutrophils recruitment to the mucosal sites. Th17-mediated neutrophils response is reported to be essential for the protection against a range of pathogens. Epithelial cells also directly participate in limiting pathogens multiplication by the release of Th17 related cytokines regulated antimicrobial peptides. Apart from lymphotoxin signaling, Th17 cells involve in iBALT formation in the lung tissue by activating chemokines (CXCL13, CXCL19) released from the fibroblast. iBALT mediated local immune responses (both B and T cells response) are critical for clearance of influenza virus. Th17 cells also regulate late Th1 responses by modulating chemokines especially CXCL9, CXCL10 and CXCL11 response from epithelial cells. Th1-regulated cytokines (IFNγ or TNFα) and activation of macrophages are required for the immunity against M. tuberculosis. In addition, Th17 cells regulate polymeric immunoglobulin receptor (pIgR) expression on epithelial cells, which is essential for influx of B cells to the mucosal sites, however, the relevance of this pathway in Th17 mediated immunity is yet to determine.

Text mining of the figure suggests these Homo sapiens genes: BCR, CXCL1, PIGR, CXCL13, IFNG, IL22, IL23R, IL1B, CXCL11, CXCL10, CXCL9
